Organism: Danio rerio
Source: UbiBrowser, known E3 ligase substrates

Substrates (1):
- ccnd1 (cyclin D1): PMID 33067265

E3 family: Other
E3 ubiquitin ligase: ttc3 (tetratricopeptide repeat domain 3)
